Regulator: 1-[4-Amino-7-(3-hydroxypropyl)-5-(4-methylphenyl)-7H-pyrrolo[2,3-d]pyrimidin-6-yl]-2-fluoroethanone
Type: chemical
Organism: Homo sapiens
Identifier: CID:644243

Targets:
- 1-[4-Amino-7-(3-hydroxypropyl)-5-(4-methylphenyl)-7H-pyrrolo[2,3-d]pyrimidin-6-yl]-2-fluoroethanone (chemical) down-regulates the activity of RPS6KA2 by chemical inhibition. PMID 31505737